diphthamide biosynthesis I (archaea) (MetaCyc pathway; reactions matched in BKMS-react)

1. ATP + Peptide diphthine + Ammonia + H+ <=> AMP + Diphosphate + Peptide diphthamide
   enzyme: diphthine-ammonia ligase (EC 6.3.1.14) [Homo sapiens DPH6; Mus musculus Dph6; Saccharomyces cerevisiae S288C DPH6]
   note: natural substrates, protein
   ids: KEGG R03613; MetaCyc DIPHTINE--AMMONIA-LIGASE-RXN; BRENDA BR115
2. 3 S-Adenosyl-L-methionine + Peptide 2-(3-carboxy-3-aminopropyl)-L-histidine <=> 3 S-Adenosyl-L-homocysteine + Peptide diphthine
   enzyme: diphthine synthase (EC 2.1.1.98)
   note: natural substrates, protein
   ids: MetaCyc RXN-14326; BRENDA BR43937
3. S-adenosyl-L-methionine + L-histidine-[translation elongation factor 2] = S-methyl-5'-thioadenosine + 2-[(3S)-3-amino-3-carboxypropyl]-L-histidine-[translation elongation factor 2]
   enzyme: 2-(3-amino-3-carboxypropyl)histidine synthase (EC 2.5.1.108) [Homo sapiens DPH1; Mus musculus Dph1; Saccharomyces cerevisiae S288C DPH1]
   note: natural substrates, protein
   ids: MetaCyc RXN-11371; BRENDA BR50668
Gene names in square brackets are Swiss-Prot proteins with that EC number.